Organism: Clostridium kluyveri (strain ATCC 8527 / DSM 555 / NBRC 12016 / NCIMB 10680 / K1)

Sub-pathway: L-valine from pyruvate
Step 3 of 4: Dihydroxy-acid dehydratase, gene ilvD (CKL_1693), UniProt A5N8V4, EC 4.2.1.9
  (2R)-2,3-dihydroxy-3-methylbutanoate => 3-methyl-2-oxobutanoate + H2O [RHEA:24809]
  (2R,3R)-2,3-dihydroxy-3-methylpentanoate => (S)-3-methyl-2-oxopentanoate + H2O [RHEA:27694]
  Cofactors: [2Fe-2S] cluster, Mg(2+)
  Evidence for the pathway: by sequence model

Pathway: L-valine biosynthesis (amino-acid biosynthesis) in Clostridium kluyveri (strain ATCC 8527 / DSM 555 / NBRC 12016 / NCIMB 10680 / K1).
